KRT74 (keratin 74)
Signalling relations curated in SPIKE. Organism: Homo sapiens.

- Interacts with: ALK (Y2H) [PMID 17145710]